CXCL11: pathway-derived functional interactions
Reactome functional interaction network. Organism: Homo sapiens.

- CXCL11 acts on [activation] MAP2K3, MAP2K6.
- CXCL11 is acted on by [expression control] NFKB1, RELA.
- CXCL11 is functionally linked, without direction, to [same complex, shared input] CXCR3, GNAI1, GNAI2, GNAI3, GNAT3, GNB1, GNG2.
- CXCL11 is functionally linked, without direction, to [shared input] PF4.
- CXCL11 is inhibited by (-) [inhibition] GPSM1, GPSM3.